Type: chemical
Organism: Homo sapiens

Targets:
[this chemical] down-regulates the activity of KCNJ13 by chemical inhibition. PMID 9620703

Regulator: caesium(1+)
Identifier: CHEBI:49547